Organism: Homo sapiens
Source: CORUM
Purification: coimmunoprecipitation
Reference: PMID 22487680

Subunits (2):
- TP53 (tumor protein p53): Cellular tumor antigen p53
- MDM2 (MDM2 proto-oncogene): E3 ubiquitin-protein ligase Mdm2

Complex: p53gamma-MDM2 complex
P53gamma is a splice variant of TP53.
